Organism: Mycoplasma genitalium G37
Source: MgenCyc 16.0

The pathway described above is: glycerol degradation IV

Identifier: PWY_4261
Pathway class: Pathway
